Organism: Schizosaccharomyces pombe (strain 972 / ATCC 24843) (Fission yeast)

Sub-pathway: glutathione from L-cysteine and L-glutamate
Step 1 of 2: Putative glutamate--cysteine ligase regulatory subunit, gene SPCC737.06c, UniProt O94246
  Location: Cytoplasm
Step 1 of 2: Glutamate--cysteine ligase, gene gcs1, UniProt Q09768, EC 6.3.2.2
  L-cysteine + L-glutamate + ATP = gamma-L-glutamyl-L-cysteine + ADP + phosphate + H(+) [RHEA:13285] PMID:8619315
  Function: Catalyzes the ATP-dependent ligation of L-glutamate and L-cysteine and participates in the first and rate-limiting step in glutathione biosynthesis.
  Evidence for the pathway: curator inference (PMID:8619315)
Step 2 of 2: Glutathione synthetase large chain, gene gsa1, UniProt P35669, EC 6.3.2.3
  gamma-L-glutamyl-L-cysteine + glycine + ATP = glutathione + ADP + phosphate + H(+) [RHEA:13557]
  Cofactors: Mg(2+)

Pathway: glutathione biosynthesis (sulfur metabolism) in Schizosaccharomyces pombe (strain 972 / ATCC 24843) (Fission yeast).
